Dynlt4 (MGI:MGI:3045358)
GO-CAM causal activity model. Organism: Mus musculus.

Annotated activities:
- Dynlt4 has protein phosphatase 1 binding [sequence orthology: PMID 23789093]
Other statements:
- Dynlt4 (located in acrosomal vesicle) [direct assay: PMID 23789093]
- Dynlt4 (located in axoneme) [direct assay: PMID 23789093]
- Dynlt4 (located in cytoplasm) [direct assay: PMID 23789093]
- Dynlt4 (located in microtubule organizing center) [direct assay: PMID 23789093]
- Dynlt4 (located in nucleus) [direct assay: PMID 23789093]
- Dynlt4 (located in sperm flagellum) [sequence orthology: PMID 23789093]